Ligand: NPPB
Type: synthetic organic

Targets:
1. CaCC [ANO1] (inhibitor, inhibition, non-selective; human)
2. ClC-2 [CLCN2] (channel blocker, non-selective; human)
3. ClC-7 [CLCN7] (channel blocker, non-selective; pIC50 3.8; human; PMID 20830208)
4. Maxi Cl- (channel blocker, non-selective; pIC50 3.8; human; PMID 20830208)
5. TRPA1 [TRPA1] (activator, activation, selective; pEC50 6.5; human; PMID 20226176)
6. VRAC (channel blocker, non-selective; human)